Updated Luo-Rudy Mammalian Ventricular Model II (CellML model, repository ModelEngineering/ExplorerSB)

Publication: PMID 10318671

This version was created by Penny Noble of Oxford University and is known to run in PCEnv and COR. This is the EPICARDIAL CELL VARIANT of the model.
ABSTRACT: BACKGROUND: A growing body of evidence suggests that heterogeneity of ion channel expression and electrophysiological characteristics is an important property of the ventricular myocardium. The 2 components of the delayed rectifier potassium current, IKr (rapid) and IKs (slow), play a dominant role in the repolarization of the action potential and are important determinants of its duration. METHODS AND RESULTS: In this report, the effects of heterogeneities of IKr and IKs on action potential duration (APD) and its rate dependence (adaptation) are studied with the use of the LRd model of a mammalian ventricular cell. Results demonstrate the importance of IKs density variations in heterogeneity of repolarization. Cells with reduced IKs (eg, mid-myocardial M cells) display long APD and steep dependence of APD on rate. Mechanistically, accumulation of IKs activation and increased sodium calcium exchange current, INaCa, secondary to Na+ accumulation at a fast rate underlie the steep APD-rate relation of these cells. When cells are electrotonically coupled in a multicellular fiber through resistive gap junction, APD differences are reduced. The results demonstrate strong dependence of APD heterogeneity on the degree of intercellular coupling even in the normal physiological range. Highly reduced coupling maximizes APD heterogeneity. CONCLUSIONS: Heterogeneity of IKs:IKr density strongly influences APD and its rate dependence. However, in the intact myocardium, the degree of gap-junction coupling may be an important factor that determines the manifestation of APD heterogeneity and dispersion of repolarization. The clinical significance of this study is in the context of repolarization abnormalities and associated arrhythmias (eg, long QT syndrome and torsade de pointes).
The complete paper reference is cited below:
Effects of IKr and IKs heterogeneity on action potential duration and its rate dependence: a simulation study, Prakash C. Viswanathan, BE; Robin M. Shaw, PhD; and Yoram Rudy, PhD, 1999, Circulation, 99, 2466-2474. PubMed ID: 10318671

Component membrane
  values: V = -88.5004 millivolt, R = 8314 joule per kilomole kelvin, T = 310 kelvin, F = 96485 coulomb per mole, stim_start = 100 ms, stim_end = 9.9999e+07 ms, stim_period = 1000 ms, stim_duration = 2 ms, stim_amplitude = -25.5 microA per microF
  I_st = {stim_amplitude if time >= stim_start and time <= stim_end and time - stim_start - floor((time - stim_start) / stim_period) * stim_period <= stim_duration; otherwise 0}
  d(V)/dtime = dVdt
  dVdt = -(i_Na + i_Ca_L + i_Ca_T + i_Kr + i_Ks + i_K_ATP + i_to + i_K1 + i_Kp + i_p_Ca + i_Na_b + i_Ca_b + i_NaK + i_NaCa + i_ns_Ca + I_st)
Component fast_sodium_current
  values: g_Na = 16 milliS per microF
  E_Na = R * T / F * ln(Nao / Nai)
  i_Na = g_Na * m^3 * h * j * (V - E_Na)
Component fast_sodium_current_m_gate
  values: m = 0.0008601, delta_m = 1e-05 millivolt
  E0_m = V + 47.13
  alpha_m = {0.32 * E0_m / (1 - exp((-0.1) * E0_m)) if abs(E0_m) >= delta_m; otherwise 3.2}
  beta_m = 0.08 * exp((-V) / 11)
  d(m)/dtime = alpha_m * (1 - m) - beta_m * m
Component fast_sodium_current_h_gate
  values: h = 0.992806
  alpha_h = {0.135 * exp((80 + V) / (-6.8)) if V < -40; otherwise 0}
  beta_h = {3.56 * exp(0.079 * V) + 310000 * exp(0.35 * V) if V < -40; otherwise 1 / (0.13 * (1 + exp((V + 10.66) / (-11.1))))}
  d(h)/dtime = alpha_h * (1 - h) - beta_h * h
Component fast_sodium_current_j_gate
  values: j = 0.995115
  alpha_j = {(-(127140 * exp(0.2444 * V) + 3.474e-05 * exp((-0.04391) * V))) * (V + 37.78) / (1 + exp(0.311 * (V + 79.23))) if V < -40; otherwise 0}
  beta_j = {0.1212 * exp((-0.01052) * V) / (1 + exp((-0.1378) * (V + 40.14))) if V < -40; otherwise 0.3 * exp((-2.535e-07) * V) / (1 + exp((-0.1) * (V + 32)))}
  d(j)/dtime = alpha_j * (1 - j) - beta_j * j
Component L_type_Ca_channel
  values: gamma_Nai = 0.75, gamma_Nao = 0.75, gamma_Ki = 0.75, gamma_Ko = 0.75, P_Ca = 0.00054 litre per farad ms, P_Na = 6.75e-07 litre per farad ms, P_K = 1.93e-07 litre per farad ms, gamma_Cai = 1, gamma_Cao = 0.341
  I_CaCa = P_Ca * 2^2 * V * F^2 / (R * T) * (gamma_Cai * Cai * exp(2 * V * F / (R * T)) - gamma_Cao * Cao) / (exp(2 * V * F / (R * T)) - 1)
  I_CaNa = P_Na * 1^2 * V * F^2 / (R * T) * (gamma_Nai * Nai * exp(1 * V * F / (R * T)) - gamma_Nao * Nao) / (exp(1 * V * F / (R * T)) - 1)
  I_CaK = P_K * 1^2 * V * F^2 / (R * T) * (gamma_Ki * Ki * exp(1 * V * F / (R * T)) - gamma_Ko * Ko) / (exp(1 * V * F / (R * T)) - 1)
  i_CaCa = d * f * f_Ca * I_CaCa
  i_CaNa = d * f * f_Ca * I_CaNa
  i_CaK = d * f * f_Ca * I_CaK
  i_Ca_L = i_CaCa + i_CaK + i_CaNa
Component L_type_Ca_channel_d_gate
  values: d = 3.53827e-06
  E0_d = V + 10
  d_infinity = 1 / (1 + exp((-E0_d) / 6.24))
  tau_d = {1 / (0.035 * 6.24) if abs(E0_d) < 1e-05; otherwise d_infinity * (1 - exp((-E0_d) / 6.24)) / (0.035 * E0_d)}
  alpha_d = d_infinity / tau_d
  beta_d = (1 - d_infinity) / tau_d
  d(d)/dtime = alpha_d * (1 - d) - beta_d * d
Component L_type_Ca_channel_f_gate
  values: f = 0.995259
  f_infinity = 1 / (1 + exp((V + 32) / 8)) + 0.6 / (1 + exp((50 - V) / 20))
  tau_f = 1 / (0.0197 * exp(-(0.0337 * (V + 10))^2) + 0.02)
  alpha_f = f_infinity / tau_f
  beta_f = (1 - f_infinity) / tau_f
  d(f)/dtime = alpha_f * (1 - f) - beta_f * f
Component L_type_Ca_channel_f_Ca_gate
  values: Km_Ca = 0.0006 millimolar
  f_Ca = 1 / (1 + Cai / Km_Ca)
Component T_type_Ca_channel
  values: g_CaT = 0.05 milliS per microF
  i_Ca_T = g_CaT * b * b * g * (V - E_Ca)
Component T_type_Ca_channel_b_gate
  values: b = 0.0010301
  b_inf = 1 / (1 + exp((-(V + 14)) / 10.8))
  tau_b = 3.7 + 6.1 / (1 + exp((V + 25) / 4.5))
  d(b)/dtime = (b_inf - b) / tau_b
Component T_type_Ca_channel_g_gate
  values: g = 0.934183
  g_inf = 1 / (1 + exp((V + 60) / 5.6))
  tau_g = {(-0.875) * V + 12 if V <= 0; otherwise 12}
  d(g)/dtime = (g_inf - g) / tau_g
Component rapid_delayed_rectifier_potassium_current
  g_Kr = 0.02614 * sqrt(Ko / 5.4)
  Rect = 1 / (1 + exp((V + 9) / 22.4))
  i_Kr = g_Kr * xr * Rect * (V - E_K)
Component rapid_delayed_rectifier_potassium_current_xr_gate
  values: xr = 0.000750058
  xr_infinity = 1 / (1 + exp((-(V + 21.5)) / 7.5))
  tau_xr = 1 / (0.00138 * (V + 14.2) / (1 - exp((-0.123) * (V + 14.2))) + 0.00061 * (V + 38.9) / (exp(0.145 * (V + 38.9)) - 1))
  d(xr)/dtime = (xr_infinity - xr) / tau_xr
Component slow_delayed_rectifier_potassium_current
  values: PNaK = 0.01833
  E_Ks = R * T / F * ln((Ko + PNaK * Nao) / (Ki + PNaK * Nai))
  g_Ks = 0.289 * (1 + 0.6 / (1 + (3.8e-05 / Cai)^1.4))
  i_Ks = g_Ks * xs1 * xs2 * (V - E_Ks)
Component slow_delayed_rectifier_potassium_current_xs1_gate
  values: xs1 = 0.0421517
  xs1_infinity = 1 / (1 + exp((-(V - 1.5)) / 16.7))
  tau_xs1 = 1 / (7.19e-05 * (V + 30) / (1 - exp((-0.148) * (V + 30))) + 0.000131 * (V + 30) / (exp(0.0687 * (V + 30)) - 1))
  d(xs1)/dtime = (xs1_infinity - xs1) / tau_xs1
Component slow_delayed_rectifier_potassium_current_xs2_gate
  values: xs2 = 0.08866
  xs2_infinity = 1 / (1 + exp((-(V - 1.5)) / 16.7))
  tau_xs2 = 4 / (7.19e-05 * (V + 30) / (1 - exp((-0.148) * (V + 30))) + 0.000131 * (V + 30) / (exp(0.0687 * (V + 30)) - 1))
  d(xs2)/dtime = (xs2_infinity - xs2) / tau_xs2
Component time_independent_potassium_current
  g_K1 = 0.75 * sqrt(Ko / 5.4)
  E_K = R * T / F * ln(Ko / Ki)
  i_K1 = g_K1 * K1_infinity * (V - E_K)
Component time_independent_potassium_current_K1_gate
  alpha_K1 = 1.02 / (1 + exp(0.2385 * (V - E_K - 59.215)))
  beta_K1 = 1 * (0.49124 * exp(0.08032 * (V - E_K + 5.476)) + exp(0.06175 * (V - E_K - 594.31))) / (1 + exp((-0.5143) * (V - E_K + 4.753)))
  K1_infinity = alpha_K1 / (alpha_K1 + beta_K1)
Component plateau_potassium_current
  values: g_Kp = 0.00552 milliS per microF
  Kp = 1 / (1 + exp((7.488 - V) / 5.98))
  i_Kp = g_Kp * Kp * (V - E_K)
Component ATP_sensitive_potassium_current
  values: nATP = 0.24, nicholsarea = 5e-05, ATPi = 3 millimolar, hATP = 2, kATP = 0.00025 millimolar
  g_K_ATP = 0.000193 / nicholsarea
  pATP = 1 / (1 + (ATPi / kATP)^hATP)
  GKbaraATP = g_K_ATP * pATP * (Ko / 4)^nATP
  i_K_ATP = GKbaraATP * (V - E_K)
Component transient_outward_current
  g_to = 0 * 0.5
  rvdv = exp(V / 100)
  i_to = g_to * zdv^3 * ydv * rvdv * (V - E_K)
Component transient_outward_current_zdv_gate
  values: zdv = 0.0119897
  alpha_zdv = 10 * exp((V - 40) / 25) / (1 + exp((V - 40) / 25))
  beta_zdv = 10 * exp((-(V + 90)) / 25) / (1 + exp((-(V + 90)) / 25))
  tau_zdv = 1 / (alpha_zdv + beta_zdv)
  zdv_ss = alpha_zdv / (alpha_zdv + beta_zdv)
  d(zdv)/dtime = (zdv_ss - zdv) / tau_zdv
Component transient_outward_current_ydv_gate
  values: ydv = 0.97497
  alpha_ydv = 0.015 / (1 + exp((V + 60) / 5))
  beta_ydv = 0.1 * exp((V + 25) / 5) / (1 + exp((V + 25) / 5))
  tau_ydv = 1 / (alpha_ydv + beta_ydv)
  ydv_ss = alpha_ydv / (alpha_ydv + beta_ydv)
  d(ydv)/dtime = (ydv_ss - ydv) / tau_ydv
Component sarcolemmal_calcium_pump
  values: K_mpCa = 0.0005 millimolar, I_pCa = 1.15 microA per microF
  i_p_Ca = I_pCa * Cai / (K_mpCa + Cai)
Component sodium_background_current
  values: g_Nab = 0.004 milliS per microF
  i_Na_b = g_Nab * (V - E_Na)
Component calcium_background_current
  values: g_Cab = 0.003016 milliS per microF
  E_Ca = R * T / (2 * F) * ln(Cao / Cai)
  i_Ca_b = g_Cab * (V - E_Ca)
Component sodium_potassium_pump
  values: I_NaK = 2 microA per microF, K_mNai = 10 millimolar, K_mKo = 1.5 millimolar
  sigma = 1 / 7 * (exp(Nao / 67.3) - 1)
  f_NaK = 1 / (1 + 0.1245 * exp((-0.1) * V * F / (R * T)) + 0.0365 * sigma * exp((-V) * F / (R * T)))
  i_NaK = I_NaK * f_NaK * 1 / (1 + (K_mNai / Nai)^2) * Ko / (Ko + K_mKo)
Component non_specific_calcium_activated_current
  values: K_m_ns_Ca = 0.0012 millimolar
  P_ns_Ca = 0 * 1.75e-07
  I_ns_Na = P_ns_Ca * 1^2 * V * F^2 / (R * T) * (gamma_Nai * Nai * exp(1 * V * F / (R * T)) - gamma_Nao * Nao) / (exp(1 * V * F / (R * T)) - 1)
  I_ns_K = P_ns_Ca * 1^2 * V * F^2 / (R * T) * (gamma_Ki * Ki * exp(1 * V * F / (R * T)) - gamma_Ko * Ko) / (exp(1 * V * F / (R * T)) - 1)
  i_ns_Na = I_ns_Na * 1 / (1 + (K_m_ns_Ca / Cai)^3)
  i_ns_K = I_ns_K * 1 / (1 + (K_m_ns_Ca / Cai)^3)
  i_ns_Ca = i_ns_Na + i_ns_K
Component Na_Ca_exchanger
  values: n_NaCa = 3, K_NaCa = 0.002 microA per microF, d_NaCa = 0.001, gamma = 0.5
  i_NaCa = K_NaCa * (exp(gamma * (n_NaCa - 2) * V * F / (R * T)) * Nai^n_NaCa * Cao - exp((gamma - 1) * (n_NaCa - 2) * V * F / (R * T)) * Nao^n_NaCa * Cai) / ((1 + d_NaCa * (Cai * Nao^n_NaCa + Cao * Nai^n_NaCa)) * (1 + Cai / 0.0069))
Component calcium_dynamics
  values: G_rel_max = 60000 per ms, G_rel_overload = 4000 per ms, tau_tr = 0.18 ms, K_mrel = 0.0008 millimolar, delta_Ca_ith = 0.00018 millimolar, CSQN_max = 10 millimolar, K_mCSQN = 0.8 millimolar, K_mup = 0.00092 millimolar, I_up = 5 millimolar per ms, Ca_NSR_max = 15 millimolar, Cai = 0.00034209 millimolar, Cao = 1.8 millimolar, Ca_JSR = 0.820429 millimolar, Ca_NSR = 2.78726 millimolar, K_mTn = 0.0005 millimolar, K_mCMDN = 0.00238 millimolar, Tn_max = 0.07 millimolar, CMDN_max = 0.05 millimolar, APtrack = 3.7458e-87, APtrack2 = 2.07066e-86, APtrack3 = 0.019242, Cainfluxtrack = 1.66013e-87 millimolar, OVRLDtrack = 1.97626e-323, OVRLDtrack2 = -2.47033e-323, OVRLDtrack3 = 2.2645e-282, CSQNthresh = 0.7, Logicthresh = 0.98
  V_JSR = 0.0048 / 0.68 * V_myo
  V_NSR = 0.0552 / 0.68 * V_myo
  d(APtrack)/dtime = {100 * (1 - APtrack) - 0.5 * APtrack if dVdt > 150; otherwise (-0.5) * APtrack}
  d(APtrack2)/dtime = {100 * (1 - APtrack2) - 0.5 * APtrack2 if APtrack < 0.2 and APtrack > 0.18; otherwise (-0.5) * APtrack2}
  d(APtrack3)/dtime = {100 * (1 - APtrack3) - 0.5 * APtrack3 if APtrack < 0.2 and APtrack > 0.18; otherwise (-0.01) * APtrack3}
  d(Cainfluxtrack)/dtime = {(-1) * A_cap * (i_CaCa + i_Ca_T - i_NaCa + i_p_Ca + i_Ca_b) / (2 * V_myo * F) if APtrack > 0.2; 0 if APtrack2 > 0.01 and APtrack <= 0.2; otherwise (-0.5) * Cainfluxtrack}
  d(OVRLDtrack)/dtime = {50 * (1 - OVRLDtrack) if 1 / (1 + K_mCSQN / Ca_JSR) > CSQNthresh and OVRLDtrack3 < 0.37 and APtrack3 < 0.37; otherwise (-0.5) * OVRLDtrack}
  d(OVRLDtrack2)/dtime = {50 * (1 - OVRLDtrack2) if OVRLDtrack > Logicthresh and OVRLDtrack2 < Logicthresh; otherwise (-0.5) * OVRLDtrack2}
  d(OVRLDtrack3)/dtime = {50 * (1 - OVRLDtrack3) if OVRLDtrack > Logicthresh and OVRLDtrack3 < Logicthresh; otherwise (-0.01) * OVRLDtrack3}
  G_rel = {G_rel_max * (Cainfluxtrack - delta_Ca_ith) / (K_mrel + Cainfluxtrack - delta_Ca_ith) * (1 - APtrack2) * APtrack2 if Cainfluxtrack > delta_Ca_ith; G_rel_overload * (1 - OVRLDtrack2) * OVRLDtrack2 if Cainfluxtrack <= delta_Ca_ith and OVRLDtrack2 > 0; otherwise 0}
  i_rel = G_rel * (Ca_JSR - Cai)
  i_up = I_up * Cai / (Cai + K_mup)
  K_leak = I_up / Ca_NSR_max
  i_leak = K_leak * Ca_NSR
  i_tr = (Ca_NSR - Ca_JSR) / tau_tr
  d(Ca_JSR)/dtime = 0.001 / (1 + CSQN_max * K_mCSQN / (K_mCSQN + Ca_JSR)^2) * (i_tr - i_rel)
  d(Ca_NSR)/dtime = 0.001 * ((-i_tr) * V_JSR / V_NSR - i_leak + i_up)
  d(Cai)/dtime = 0.001 / (1 + CMDN_max * K_mCMDN / (K_mCMDN + Cai)^2 + Tn_max * K_mTn / (K_mTn + Cai)^2) * ((-1) * A_cap * (i_CaCa + i_Ca_T - i_NaCa + i_p_Ca + i_Ca_b) / (2 * V_myo * F) + i_rel * V_JSR / V_myo + (i_leak - i_up) * V_NSR / V_myo)
Component ionic_concentrations
  values: Nai = 14.1776 millimolar, Nao = 132 millimolar, Ki = 138.379 millimolar, Ko = 4.5 millimolar, A_cap = 1.434e-07 cm2, preplength = 0.001 mm, radius = 0.00011 mm
  volume = pi * preplength * radius^2
  V_myo = 0.68 * volume
  d(Nai)/dtime = (-0.001) * (i_Na + i_CaNa + i_Na_b + i_ns_Na + i_NaCa * 3 + i_NaK * 3) * A_cap / (V_myo * F)
  d(Ki)/dtime = (-0.001) * (i_CaK + i_Kr + i_Ks + i_K1 + i_Kp + i_K_ATP + i_to + i_ns_K + (-i_NaK) * 2) * A_cap / (V_myo * F)